Strategies to overcome drug resistance using SHP2 inhibitors
Strategies to overcome drug resistance using SHP2 inhibitors. Meng Liu, et al. Acta Pharm Sin B. 2021 Dec;11(12):3908-3924. PMC8727779, F3

Schematic diagram of SHP2 related cytokines and growth factor dependent RAS-RAF-ERK, PI3K-AKT and JAK-STAT signaling pathways. SHP2 dephosphorylates negative regulators in RAS-RAF-ERK pathway through a variety of mechanisms, such as RAS-GAP, paxillin and sprouty, to regulate signal transduction, tumor invasion, cell proliferation, differentiation, apoptosis and survival; SHP2 inhibits the activation of PI3K-AKT pathway and regulates cell proliferation and apoptosis through dephosphorylation of α-catenin, Gab1 and P85 binding sites; SHP2 dually regulates the JAK-STAT signaling pathway, which is essential for regulating DNA damage, cell growth, differentiation, survival and death.

Text mining of the figure suggests these Homo sapiens genes: JAK2, GAB1, EGF, CSK, SRC, GRB2
